LMX1A (LIM homeobox transcription factor 1, alpha)
Signalling relations curated in SPIKE. Organism: Homo sapiens.

Interacts with: FXR2 (IP) [PMID 16713569]; TCF3 [PMID 9199284]; UBR7 (IP) [PMID 16713569]; ISL1 [PMID 9452425]; KPNA3 (IP) [PMID 16713569]; LHX3 [PMID 9452425]; ATP6V0D1 (IP) [PMID 16713569]